MNXR170750: reaction in the MetaNetX namespace

Reaction: UDP-N-acetyl-alpha-D-galactosamine (MNXM1100890) + a globoside Gb3Cer (MNXM1371198) = UDP (MNXM1102128) + a globoside Gb4Cer (MNXM162686) + H(+) (MNXM1)
Mass and charge balanced.
Compounds:
- UDP-N-acetyl-alpha-D-galactosamine (MNXM1100890; chebi:67138), C17H25N3O17P2, charge -2, SMILES CC(=O)N[C@H]1[C@@H](OP(=O)([O-])OP(=O)([O-])OC[C@H]2O[C@@H](N3C=CC(=O)NC3=O)[C@H](O)[C@@H]2O)O[C@H](CO)[C@H](O)[C@@H]1O
- a globoside Gb3Cer (MNXM1371198; chebi:88154), C22H37NO18*2, charge 0, SMILES [*]C(=O)N[C@@H](CO[C@@H]1O[C@H](CO)[C@@H](O[C@@H]2O[C@H](CO)[C@H](O[C@H]3O[C@H](CO)[C@H](O)[C@H](O)[C@H]3O)[C@H](O)[C@H]2O)[C@H](O)[C@H]1O)[C@@H]([*])O
- UDP (MNXM1102128; chebi:58223), C9H11N2O12P2, charge -3, SMILES O=C1C=CN([C@@H]2O[C@H](COP(=O)([O-])OP(=O)([O-])[O-])[C@@H](O)[C@H]2O)C(=O)N1
- a globoside Gb4Cer (MNXM162686; chebi:88167), C30H50N2O23*2, charge 0, SMILES [*]C(=O)N[C@@H](CO[C@@H]1O[C@H](CO)[C@@H](O[C@@H]2O[C@H](CO)[C@H](O[C@H]3O[C@H](CO)[C@H](O)[C@H](O[C@@H]4O[C@H](CO)[C@H](O)[C@H](O)[C@H]4NC(C)=O)[C@H]3O)[C@H](O)[C@H]2O)[C@H](O)[C@H]1O)[C@@H]([*])O
- H(+) (MNXM1; mnx:PROTON), H, charge 1, SMILES [H+]

The same reaction in each source database:
- Rhea 56576: a globoside Gb3Cer + UDP-N-acetyl-alpha-D-galactosamine = a globoside Gb4Cer + UDP + H(+)
